A drug

[Efficacy]
  Antineoplastic

This drug is Velimogene aliplasmid (INN/USAN).
KEGG drug D09030

[Comment]
  A plasmid-lipid complex containing the DNA sequences encoding HLA-B7 and b2 microglobulin.

[Cross-references]
  CAS: 296251-72-4
  PubChem: 96025713
